Ids2p co-chaperone with Hsc82p
GO-CAM causal activity model. Organism: Saccharomyces cerevisiae S288C.

Activities:
1. protein-folding chaperone binding, enabled by IDS2 [PMID 30516470]
   input: HSC82 [PMID 30516470]
   occurs in: cytoplasm [PMID 14562095]
   part of: protein folding [PMID 30516470]

Gene products: HSC82, IDS2